Pathway figure: Nrf2 activation by misfolded proteins
Paper: Responses to Reductive Stress in the Cardiovascular System. Diane E. Handy, et al. Free Radic Biol Med. ;109:114-124. PMC5462861, F1
Candidate Homo sapiens genes, from OCR of the figure and alias matching: KEAP1, CUL3, XS, G6PD

Caption: Nrf2 activation by misfolded proteins. The left panel illustrates the pathway by which Nrf2 is ubiquitinated and degraded under normal, unstressed conditions. Redox-sensitive Keap1 promotes the association with E3-ubiquitin ligase proteins that modify Nrf2 leading to its subsequent degradation. Under stressed conditions, such as in the cardiac and skeletal myopathies that are associated with protein aggregation phenotypes, Nrf2 is activated by a variety of means to promote reductive stress. Protein aggregation complexes include the mutant protein, heat shock proteins, and other cellular proteins. In the case of the mutant αΒ-crystallin, excess oxidants were proposed to activate Nrf2 by an increase in reactive oxygen species (ROS) that cause oxidative modifications (−Sx) to the regulatory cysteine residues on Keap1, promoting Nrf2 release. In the case of the mutant lamin proteins, activation of Nrf2 was proposed to involve the association of p62 with Keap1 to release Nrf2. Reductive stress is characterized by the increased expression of antioxidant genes involved in glutathione (GSH) biosynthesis and reduction, as well as an upregulation of enzymes such as G6PD, an enzyme involved in NADPH production, leading to increased GSH and NADPH. An environment with increased reducing equivalents may further increase protein aggregation by interfering with normal protein folding. These conditions can further promote ER stress, a condition that will activate Nrf2 by PERK-mediated phosphorylation of Nrf2. Although PERK activation of Nrf2 has not been examined in the protein aggregation disorders discussed above, ER stress proteins were elevated in these models. Notably, reductive stress or even ER stress can augment ROS production to perpetuate Nrf2 signaling.
